Postconditioning against ischaemia-reperfusion injury: ready for wide application in patients?
Postconditioning against ischaemia-reperfusion injury: ready for wide application in patients? . T. Yetgin, et al. Neth Heart J. 2010 Aug;18(7-8):389-392. PMC2921672

A) Overview of the potential mechanisms linking ischaemic postconditioning (IPOC) to the mitochondrial permeability transition pore (mPTP). These can be divided into direct and indirect effects of IPOC. The direct effects start with a number of autocoids including adenosine, bradykinin and opioids accumulating in the postconditioned myocardium and acting on their cell-surface receptors. The activation of cell-surface receptors recruits signalling cascades including the Akt and extracellular signal-regulated kinase (ERK1/2) components of the reperfusion injury salvage kinase (RISK) pathway. Activated Akt phosphorylates multiple substrates, including endothelial nitric oxide synthase (eNOS) and glycogen synthase kinase 3β (GSK-3β). Phosphorylation of eNOS activates the protein kinase G (PKG) through elevated guanosine 3’,5’-cyclic monophosphate (cGMP), thereby recruiting protein kinase C (PKC) and possibly inhibiting the mPTP. The ERK1/2 pathway may be crucial in inactivation of GSK-3β (through phosphorylation) and thereby preventing mPTP opening, an effect that may also be activated by Akt. The indirect effects of IPOC include calcium regulation, attenuation of oxidative stress and delaying pH correction at reperfusion. Ultimately, mPTP opening during early reperfusion is inhibited by these various effects, leading to ATP preservation and cell survival. B) Abrupt restoration of the blood flow to the ischaemic myocardium can cause irreversible damage through effects such as calcium overload, oxidative stress and a rapid restoration of neutral pH, among others, which are factors known to induce mPTP opening at the time of reperfusion. Ultimately, mPTP opening during early reperfusion is induced by these various effects, resulting in ATP depletion and cell death. GC=guanylyl cyclase, MAPK = mitogen-activated protein kinase, NO=nitric oxide, PI3K=phosphoinositide 3 kinase.

Text mining of the figure suggests these Homo sapiens genes: PIM1, NOS3, PRKD3, PRKCE, PRKCA, GC, PRKCH, PRKCZ, PRKCB, NOS1, PRKCQ, NOS2, PRKCD, PRKCG, PRKCI, POMC
